Candidate Homo sapiens genes, from OCR of the figure and alias matching: TH, LRRK2, PINK1

Paper: PMC9678997
Pathway figure: Tyrosine hydroxylase–dopamine pathway in Parkinson’s disease pathogenesis
